Dglucy (MGI:MGI:2444813)
GO-CAM causal activity model. Organism: Mus musculus.

Other statements:
- Dglucy (located in mitochondrion) [PMID 18614015]